Organism: Clostridium perfringens (strain ATCC 13124 / DSM 756 / JCM 1290 / NCIMB 6125 / NCTC 8237 / Type A)

Sub-pathway: UMP from uracil
Step 1 of 1: Uracil phosphoribosyltransferase, gene upp (CPF_2462), UniProt Q0TNB4, EC 2.4.2.9
  UMP + diphosphate = 5-phospho-alpha-D-ribose 1-diphosphate + uracil [RHEA:13017]
  Cofactors: Mg(2+)
  Regulation: Allosterically activated by GTP.
  Function: Catalyzes the conversion of uracil and 5-phospho-alpha-D-ribose 1-diphosphate (PRPP) to UMP and diphosphate.
  Evidence for the pathway: by sequence model

Sub-pathway: UMP from uridine
Step 1 of 1: Uridine kinase, gene udk (CPF_2023), UniProt Q0TPI4, EC 2.7.1.48
  uridine + ATP = UMP + ADP + H(+) [RHEA:16825]
  cytidine + ATP = CMP + ADP + H(+) [RHEA:24674]
  Location: Cytoplasm
  Evidence for the pathway: by sequence model

Pathway: UMP biosynthesis via salvage pathway (pyrimidine metabolism) in Clostridium perfringens (strain ATCC 13124 / DSM 756 / JCM 1290 / NCIMB 6125 / NCTC 8237 / Type A).
